Aryl hydrocarbon receptor activation leading to uroporphyria
Adverse outcome pathway 131, AOP-Wiki. Short name: AHR activation-uroporphyria
OECD status: WPHA/WNT Endorsed

Abstract:
Hepatic uroporphyria is a disorder where the disturbance of heme biosynthesis results in accumulation and excretion of uroporphyrin, heptacarboxyl- and hexacarboxyl porphyrin: collectively referred to as highly carboxylated porphyrins (HCPs)[1][2][3]. The disorder is due to a homozygous mutation in uroporphyrinogen decarboxylase (UROD), an enzyme involved in the heme biosynthesis pathway [4], or may be chemically induced, which involves the inhibition of UROD. This adverse outcome pathway (AOP) describes the linkages leading to chemically induced porphyria through the activation of the aryl hydrocarbon receptor (AHR), a ligand-activated transcription factor. AHR activation leads to the induction of cytochrome P450 1A2, a phase I metabolizing enzyme, which in turn results in excessive oxidation of uroporphyrinogen. This oxidation produces a UROD inhibitor, preventing the conversion of uroporphyrinogen to coprouroporphyrinogen and increasing the synthesis of the UROD inhibitor in a positive feedback loop. The accumulation of uroporphyrinogen leads to its preferential oxidation and accumulation of HCP in various organs (Uroporphyria). This AOP was developed in accordance with OECD guidelines and demonstrates a high degree of confidence as a qualitative AOP. The quantitative understanding of this AOP however is not yet complete, preventing the accurate prediction of uroporphyria from lower level key events.

Events in order:
1. Molecular initiating event: Activation, AhR [molecular level]
2. Key event: Induction, CYP1A2/CYP1A5 [molecular level]
3. Key event: Oxidation, Uroporphyrinogen [cellular level]
4. Key event: Inhibition, UROD [molecular level]
5. Key event: Accumulation, Highly carboxylated porphyrins [organ level]
6. Adverse outcome: Uroporphyria [individual level]

Causal links:
- Activation, AhR -> Induction, CYP1A2/CYP1A5 (adjacent, evidence high, quantitative understanding high)
- Induction, CYP1A2/CYP1A5 -> Oxidation, Uroporphyrinogen (adjacent, evidence moderate, quantitative understanding low)
- Oxidation, Uroporphyrinogen -> Inhibition, UROD (adjacent, evidence moderate, quantitative understanding low)
- Inhibition, UROD -> Accumulation, Highly carboxylated porphyrins (adjacent, evidence moderate, quantitative understanding moderate)
- Accumulation, Highly carboxylated porphyrins -> Uroporphyria (adjacent, evidence high, quantitative understanding high)

Prototypical stressors: Dibenzo-p-dioxin (CAS 262-12-4); Polychlorinated biphenyl; Hexachlorobenzene (CAS 118-74-1); Polycyclic aromatic hydrocarbons (PAHs)

Taxa (evidence): mouse (high), rat (high), human (high), chicken (moderate), herring gull (moderate), Japanese quail (low), Common Starling (moderate)
Life stages: Adult (high), Juvenile (high)
Sex: Unspecific (high)

Background:
Heme is a cyclic tetrapyrrole cofactor containing Fe2+ porphyrin-containing ferroprotein that forms various hemoproteins such as hemoglobin, cytochromes and catalases [62]. Its biosynthesis mostly occurs in the liver and involves 8 separate steps. Porphyria is a disorder in which the disturbance of any of the steps of heme biosynthesis results in accumulation and excretion of porphyrins[2]. A variety of porphyrias exist depending on which enzyme in the pathway is deficient. This AOP describes a situation in which the 5th step of heme biosynthesis, uroporphyrinogen decarboxylase (UROD), which converts uroporphyrinogen to coproporphyrinogen, is inhibited.
Hepatic uroporphyria is viewed somewhat differently by clinicians and toxicologists. For the former it is mostly a sporadic disease (porphyria cutanea tarda; PCT) occurring sometimes in patients exposed to a variety of insults such as alcohol, estrogens, hepatitis viruses, HIV and on dialysis. Importantly, very early on it was found that lowering body iron stores by bleeding or now chelators causes remission [61]. In some northern European and US patients, carrying the hemochromatosis mutation is a risk factor but in other patients other iron susceptibility genes may contribute. Carrying a UROD mutation (lowering activity) is also a risk factor but still dependent on other susceptibility factors to see porphyria. To reproduce these findings experimentally has proved challenging but now possible. For toxicologists hepatic uroporphyria has mostly been seen as a toxic, but unique and curious endpoint of polychlorinated ligands of the AHR. Experimentally, TCDD in mice is the most potent agent consistent with AHR mode of action but is more difficult in rats and other organisms. Hexachlorobenzene (HCB) has been greatly studied for its porphyria-inducing abilities and a large incident of porphyria in some young people in Turkey 60 years ago was ascribed to susceptible individuals who had consumed HCB. It is controversial whether HCB is a weak AHR ligand. Evidence of porphyria in people exposed accidentally or occupationally to accepted AHR ligands such as TCDD and PCBs is thin. Importantly, iron status can profoundly modify experimental uroporphyria induced by these chemicals especially in mice. In fact iron overload alone of mice will eventually produce a strong hepatic uroporphyria which is markedly genetically determined and toxicity can be ameliorated by chelators resembling PCT. Thus hepatic porphyria could alternatively be viewed as an iron AOP. At an overall level hepatic uroporphyria in animals and patients is the outcome of complex genetic traits and external stimuli in which in some traditional toxicological circumstances binding of a chemical to the AHR may have a major contribution[67] but in others may not.

Evidence for chemical initiation (Activation, AhR):
The AHR can be activated by several structurally diverse chemicals, but binds preferentially to planar halogenated aromatic hydrocarbons and polycyclic aromatic hydrocarbons. Dioxin-like compounds (DLCs), which include polychlorinated dibenzo-p-dioxins (PCDDs), polychlorinated dibenzofurans (PCDFs) and certain polychlorinated biphenyls (PCBs), are among the most potent AHR ligands[38]. Only a subset of PCDD, PCDF and PCB congeners has been shown to bind to the AHR and cause toxic effects to those elicited by TCDD. Until recently, TCDD was considered to be the most potent DLC in birds[39]; however, recent reports indicate that 2,3,4,7,8-pentachlorodibenzofuran (PeCDF) is more potent than TCDD in some species of birds.[40][13][41][21][42][43] When screened for their ability to induce aryl hydrocarbon hydroxylase (AHH) activity, dioxins with chlorine atoms at a minimum of three out of the four lateral ring positions, and with at least one non-chlorinated ring position are the most active[44]. Of the dioxin-like PCBs, non-ortho congeners are the most toxicologically active, while mono-ortho PCBs are generally less potent[45][9]. Chlorine substitution at ortho positions increases the energetic costs of assuming the coplanar conformation required for binding to the AHR [45]. Thus, a smaller proportion of mono-ortho PCB molecules are able to bind to the AHR and elicit toxic effects, resulting in reduced potency of these congeners. Other PCB congeners, such as di-ortho substituted PCBs, are very weak AHR agonists and do not likely contribute to dioxin-like effects [9].
- Contrary to studies of birds and mammals, even the most potent mono-ortho PCBs bind to AhRs of fishes with very low affinity, if at all (Abnet et al 1999; Doering et al 2014; 2015; Eisner et al 2016; Van den Berg et al 1998).
The role of the AHR in mediating the toxic effects of planar hydrophobic contaminants has been well studied, however the endogenous role of the AHR is less clear [1]. Some endogenous and natural substances, including prostaglandin PGG2 and the tryptophan derivatives indole-3-carbinol, 6-formylindolo[3,2-b]carbazole (FICZ) and kynurenic acid can bind to and activate the AHR. [6][46][47][48][49] The AHR is thought to have important endogenous roles in reproduction, liver and heart development, cardiovascular function, immune function and cell cycle regulation [50][38][51][52][53][54][46][55][56][57] and activation of the AHR by DLCs may therefore adversely affect these processes.

Regulatory relevance (Uroporphyria):
Uroporphyria is a disorder affecting multiple organs and can significantly decrease the quality of life in humans. The outbreak of porphyria in Turkish populations in the 1950's due to contaminated grain had significant, long-term health effects[9].
Uroporphyria has been detected in one wild animal population (Herring gulls in contaminated Great Lakes colonies[8]); although the disorder is characterized by hepatotoxicity, it has not been shown to lead to death, and therefore is not expected to cause population decline. Elevated porphyrins however are apparent long before overt signs of toxicity are manifested, making it a sensitive biomarker of chemical exposure; monitoring porphyrin levels in at-risk wild populations would identify the need for remediation of contaminated sights before the occurrence of overt adverse effects.

Overall assessment:
Overall, this AOP can most accurately be applied to mammalian species past the embryonic and infant stage of development. It is also representative of a solid toxicity pathway in avian species, however the contribution of the defining key event (UROD inhibition) is not as well understood; it is not as dramatically and consistently inhibited as it is with mammals. There is minimal evidence supporting the applicability of this AOP in fish, and none in alternate species. Details and supporting evidences are summarized below.

Domain of applicability:
Life Stage Applicability, Taxonomic Applicability, Sex Applicability
Elaborate on the domains of applicability listed in the summary section above. Specifically, provide the literature supporting, or excluding, certain domains.
Life Stage Applicability: Uroporphyria occurs following chemical exposure in juvenile or adult individuals. Fetal exposure to dioxin-like compounds causes developmental abnormalities and embryolethality rather than HCP accumulation[15][16][17][18][19]. Turkish children under the age of two that were exposed to HCB through breastmilk passed away from a condition called "pink sore”[20].
Taxonomic Applicability: Although the AHR is highly conserved in evolution[21], chemical-induced uroporphyria has only been detected in birds[1][2][3] and mammals[22] , including an accidental outbreak in humans due to hexachlorobenzen-contaminated grain in the 1950s[20]. Fish are less susceptible to chemical-induced uroporphyria, but elevated levels of HCP have been documented in highly contaminated environments[23].
Sex Applicability: Although this AOP applies broadly to both males and females, sexual dimorphism for uroporphyria has been observed in rats exposed to hexachlorobenzene (HCB). Hepatic uroporphyrin III was markedly increased in female rats exposed to HCB whereas exposed males showed levels of hepatic porphyrins similar to controls[24].

Essentiality of the key events:
Molecular Initiating Event Summary, Key Event Summary
Provide an overall assessment of the essentiality for the key events in the AOP. Support calls for individual key events can be included in the molecular initiating event, key event, and adverse outcome tables above.
Every Key event in this AOP is absolutely essential for downstream events to occur. A summary of evidence for essentiality of each key event is given below.
Molecular Initiating Event: AHR activation (Essentiality=strong)
- Mice with a high-affinity Ahr allele (C57BL/6J ) are much more sensitive to uroporphyria than mice with low-affinity Ahr allele (DBA/2)[25][26][27][28][29];
- The Ah locus influences the susceptibility of C57BL/6J mice to HCB-induced porphyria[30];
- Ahr knockout mice (C57BL/6) are resistant to development of porphyria, even in the presence of iron loading[25];
- Primary hepatocytes of avian species indicate that species that are highly sensitive to AHR activation are more sensitive to uroporphyrin accumulation than species with lower sensitivity to AHR activation[31].
Key Event 1: CYP1A2/Cyp1A5 induction (Essentiality=strong)
- CYP1A2 knockout in mice prevents chemical-induced uroporphyria[32][33][34];
- CYP1A2 knockout prevents porphyria in genetically predisposed mice (Hfe-/-, Urod-/+) that normally develop porphyria in absence of external stimuli[35];
- CYP1A2 levels are correlated with the extent of urophorphyrin accumulation in mice[36];
- 2,3,7,8-tetrachlorodibenzo-p-dioxin (TCDD) and non-ortho substituted PCBs that are potent inducers of CYP1A4/5 cause accumulation of only HCPs in chicken embryonic hepatocytes cultures, whereas PCBs that do not induce CYP1A4/5 cause a porphyrin pattern that is not consistent with inhibition of UROD[37];
- Common tern (Sterna hirundo) embryonic hepatocyte cultures, which are ~50 to > 1600 times less sensitive than chicken embryonic hepatocyte cultures to CYP1A5 induction by TCDD and PCBs, do not accumulate HCPs upon chemical exposure[31].
It should be noted that a recent study by Davies et al.[25] found that both C57BL/6J mice (susceptible to chemical-induced porphyria) and DBA/2 mice (resistant to porphyria due to polymorphism in AHR gene) showed increased expression of CYP1A2 when exposed to TCDD, even though the DBA/2 strain did not develop porphyria. Furthermore AHR-/- mice showed a mild uroporphyric response in the presence of iron loading and 5-aminolevulinic acid (a heme precursor). These findings suggest that the induction of CYP1A2 is not crucial for chemical-induced porphyria, but a basal level of expression is absolutely essential.
Key Event 2: Uroporphyrinogen oxidation (UROX) (Essentiality=strong)
- Uroporphyria is characterized biochemically by increased formation of HCPs derived by oxidation of the porphyrinogen substrates of uroporphyrinogen decarboxylase (UROD); secondary to decreased activity of this enzyme in the liver[22];
- Uroporphomethane, derived from oxidizing a single carbon bridge in uroporphyrinogen, has been identified as the UROD inhibitor that leads to chemically- and genetically-induced uroporphyria in mice[38];
- UROX activity is positively correlated with uroporphyrin levels in mice[36].
Key Event 3: Uroporphyrinogen decarboxylase (UROD) inhibition (Essentiality=strong)
- Mutations in the UROD gene that reduce or eliminate UROD activity lead to porphyria in mammals; a decrease in hepatic UROD activity of at least 70% is necessary to observe symptoms from overproduction of porphyrins[22];
- A marked progressive decrease in UROD enzyme activity is a common feature in animal models of chemical-induced porphyria[22][34][39][40][41];
- Liver cytosol UROD activity in female rats exposed to HCB was decreased more than 70% and correlated with elevated hepatic uroporphyrin levels, whereas male rats, which did not develop porphyria, showed UROD activity similar to controls[24];
- UROD activity is inversely proportional to uroporphyrin levels in mice[36];
- In chicken hepatocytes, the strongest inducers of porphyrin accumulation were also the strongest inhibitors of UROD activity[41];
- Reduced UROD enzyme activity, not protein levels, is characteristic of uroporphyria in humans and rats[24][42][43].
Key Event 4: Highly carboxylated porphyrin (HCP) accumulation (Essentiality=strong)
- Under normal heme biosynthesis, porphyrins are only present in trace amounts in the liver; however, in the absence of UROD activity, the oxidation of Uroporphorynogen to uroporphyrins dominates, leading to an accumulation of HCPs;
- Porphyrins are strongly fluorescent compounds resulting in a characteristic red fluorescence of hepatic tissue under UV light that is proportional to the level of porphyrins[44][45]. Increased urinary excretion of porphyrins is also indicative of their accumulation and can lead to dark red/brown urine[22]. HCPs also accumulate in the skin causing solar hypersensitivity and increased skin fragility[46];
- HCP accumulation was observed in avian embryo hepatocyte cultures following exposure potent AHR agonists (dioxin-like compounds)[37][47][48][49] and in the livers of Japanese quails and chickens exposed to PCBs[50][51][52];
- HCP accumulation was evident in mice treated with polyhalogenated aromatic compounds[36] or TCDD[25].

Weight of evidence:
Summary Table
Dose concordance
Table 1 demonstrates that upstream KEs (monooxygenase activity/quantity) are significantly affected at lower doses than downstream KEs (porphyrin levels). After a 6 month recovery period, CYP450 and hepatic porphyrin levels were dramatically reduced, however, they did not return to normal. Furthermore, urinary porphyrin excretion remained maximally elevated[53]
Temporal Concordance
Table 2 demonstrates that upstream KEs (CYP1A2 expression and UROD inhibition) are significantly affected at earlier time-points than downstream KEs (porphyrin levels). These studies also show that upstream KEs are more sensitive to change than downstream KEs; ddY mice showed a 44% reduction in UROD activity but did not develop uroporphyria[25][54].
Key Events Relationships
Table 3 shows a sampling of the literature that demonstrates changes in KEs at multiple levels of organization leading to uroporphyria. The use of animal models resistant to porphyria (low AHR affinity or AHR/CYP1A2 knockout) illustrates the essentiality of these KEs in for downstream effects.
Uncertainties
CYPs other than CYP1A2 are able of catalyzing uroporphyrinogen oxidation, raising doubts on the essentiality of CYP1A2 for this pathway. For instance, Phillips et al.[35] were able to generate mild uroporphyria in a Cyp1A2-/- mouse model that is genetically predisposed (Hfe-/-, Urod-/+) to develop porphyria.
The essentiality of CYP1A2 induction in human porphyria cutanea tarda is unclear. UROX activity in human liver microsomes was not correlated with CYP1A2 content[66]. Furthermore, there is contradictory evidence regarding the association between CYP1A2 polymorphism and susceptibility to porphyria cutanea tarda [63-64]. It may be possible that in patients with a genetic variation in UROD causing an inherent reduction in activity, the activity of CYP1A2 is less important.
UROD inhibition is not always observed and/or is less pronounced in avian models of porphyria, mainly in quail [47]. It is suggested that a mechanism other than UROD inhibition explain the extent of porphyrin accumulation in birds. Therefore, the applicability of this AOP to avian remains uncertain.
The characterization of the UROD inhibitor isolated by Phillips [38] has been criticized by Danton[66]. Therefore, UROD inhibitor has yet to be identified.
AhR binding stressors under certain conditions do not lead to adverse effect in particular mammalian strains[25].

Quantitative considerations:
Summary Table
Provide an overall discussion of the quantitative information available for this AOP. Support calls for the individual relationships can be included in the Key Event Relationship table above.
The overall quantitative understanding of this AOP is moderate for mammals and poor for alternate species. Quantitative models have been developed that predict the AHR transactivation potential of various compounds [55][56][57], but the extent of AHR activation necessary to produce porphyria is not known. It has been established that a reduction in UROD activity of at least 70% is required to lead to overt uroporphyrin in mammals[58][24][54]. Additionally, numerous in vitro systems have been developed to study porphyrin accumulation and UROD inhibition simultaneously; therefore, this KER provides the most feasible target for a predictive, quantitative model. However, care must be taken when reading across to other species; UROD inhibition is not always observed in avian models of porphyria, and when it is, it is less pronounced[59][60][47].

Potential applications:
This AOP was developed with the intended purpose of chemical screening as well as ecological risk assessment. There are numerous in vitro assays for each key event up to the level of UROD activity. There is sufficient evidence that a 70% inhibition of UROD activity significantly increases the risk of developing uroporphyria in mammals, making it a promising target assay in the battery of chemical screening tools. Furthermore, there has recently been significant advances in the understanding of differences in avian sensitivity to AHR agonists, and a similar effort is underway for fish. Sequencing the AHR ligand binding domain of any bird species (and potentially fish species) allows for its classification as low, medium or high sensitivity, which aids in the chemical risk assessment of DLCs and other AHR agonists. There is also potential use for this AOP in risk management, as minimum allowable environmental levels can be customized to the sensitivity of the native species in the area under consideration.

References:
- ↑ 1.0 1.1 Fox, G. A., Norstrom, R. J., Wigfield, D. C., and Kennedy, S. W. (1988) Porphyria in herring gulls: A biochemical response to chemical contamination of great lakes food chains. ‘’Environmental Toxicology and Chemistry’’ ‘’’7’’’ (10), 831-839
- ↑ 2.0 2.1 Kennedy, S. W., and Fox, G. A. (1990) Highly carboxylated porphyrins as a biomarker of polyhalogenated aromatic hydrocarbon exposure in wildlife: Confirmation of their presence in Great Lakes herring gull chicks in the early 1970s and important methodological details. Chemosphere 21 (3), 407-415.
- ↑ 3.0 3.1 Kennedy, S. W., Fox, G. A., Trudeau, S. F., Bastien, L. J., and Jones, S. P. (1998) Highly carboxylated porphyrin concentration: A biochemical marker of PCB exposure in herring gulls. Marine Environmental Research 46 (1-5), 65-69.
- ↑ Thunell, S. (2000) Porphyrins, porphyrin metabolism and porphyrias. I. Update. Scand. J. Clin. Lab Invest 60 (7), 509-540.
- ↑ Baba, T., Mimura, J., Nakamura, N., Harada, N., Yamamoto, M., Morohashi, K., and Fujii-Kuriyama, Y. (2005) Intrinsic function of the aryl hydrocarbon (dioxin) receptor as a key factor in female reproduction. Mol. Cell Biol. 25 (22), 10040-10051.
- ↑ Denison, M. S., Soshilov, A. A., He, G., DeGroot, D. E., and Zhao, B. (2011) Exactly the same but different: promiscuity and diversity in the molecular mechanisms of action of the aryl hydrocarbon (dioxin) receptor. Toxicol. Sci. 124 (1), 1-22.
- ↑ Fernandez-Salguero, P. M., Pineau, T., Hilbert, D. M., McPhail, T., Lee, S. S., Kimura, S., Nebert, D. W., Rudikoff, S., Ward, J. M., and Gonzalez, F. J. (1995) Immune system impairment and hepatic fibrosis in mice lacking the dioxin-binding Ah receptor. Science 268 (5211), 722-726.
- ↑ Ichihara, S., Yamada, Y., Ichihara, G., Nakajima, T., Li, P., Kondo, T., Gonzalez, F. J., and Murohara, T. (2007) A role for the aryl hydrocarbon receptor in regulation of ischemia-induced angiogenesis. Arterioscler. Thromb. Vasc. Biol. 27 (6), 1297-1304.
- ↑ Lahvis, G. P., Lindell, S. L., Thomas, R. S., McCuskey, R. S., Murphy, C., Glover, E., Bentz, M., Southard, J., and Bradfield, C. A. (2000) Portosystemic shunting and persistent fetal vascular structures in aryl hydrocarbon receptor-deficient mice. Proc. Natl. Acad. Sci U. S. A 97 (19), 10442-10447.
- ↑ Mimura, J., Yamashita, K., Nakamura, K., Morita, M., Takagi, T. N., Nakao, K., Ema, M., Sogawa, K., Yasuda, M., Katsuki, M., and Fujii-Kuriyama, Y. (1997) Loss of teratogenic response to 2,3,7,8-tetrachlorodibenzo-p-dioxin (TCDD) in mice lacking the Ah (dioxin) receptor. Genes Cells 2 (10), 645-654.
- ↑ Omiecinski, C. J., Vanden Heuvel, J. P., Perdew, G. H., and Peters, J. M. (2011) Xenobiotic metabolism, disposition, and regulation by receptors: from biochemical phenomenon to predictors of major toxicities. Toxicol. Sci. 120 Suppl 1, S49-S75.
- ↑ Schmidt, J. V., Su, G. H., Reddy, J. K., Simon, M. C., and Bradfield, C. A. (1996) Characterization of a murine Ahr null allele: involvement of the Ah receptor in hepatic growth and development. Proc. Natl. Acad. Sci U. S. A 93 (13), 6731-6736.
- ↑ Thackaberry, E. A., Gabaldon, D. M., Walker, M. K., and Smith, S. M. (2002) Aryl hydrocarbon receptor null mice develop cardiac hypertrophy and increased hypoxia-inducible factor-1alpha in the absence of cardiac hypoxia. Cardiovasc. Toxicol. 2 (4), 263-274.
- ↑ Zhang, N., Agbor, L. N., Scott, J. A., Zalobowski, T., Elased, K. M., Trujillo, A., Duke, M. S., Wolf, V., Walsh, M. T., Born, J. L., Felton, L. A., Wang, J., Wang, W., Kanagy, N. L., and Walker, M. K. (2010) An activated renin-angiotensin system maintains normal blood pressure in aryl hydrocarbon receptor heterozygous mice but not in null mice. Biochem. Pharmacol. 80 (2), 197-204.
- ↑ Brunström, B. (1988) Sensitivity of embryos from duck, goose, herring gull, and various chicken breeds to 3,3',4,4'-tetrachlorobiphenyl. Poultry science 67 (1), 52-57.
- ↑ Carro, T., Taneyhill, L. A., and Ottinger, M. A. (2013) The effects of an environmentally relevant 58 congener polychlorinated biphenyl (PCB) mixture on cardiac development in the chick embryo. Environ. Toxicol. Chem. 23(6), 1325-31
- ↑ Gilbertson, M. (1983) Etiology of chick edema disease in herring gulls in the lower Great Lakes. Chemosphere 12 (3), 357-370.
- ↑ Lavoie, E. T., and Grasman, K. A. (2007) Effects of in ovo exposure to PCBs 126 and 77 on mortality, deformities and post-hatch immune function in chickens. J. Toxicol. Environ. Health A 70 (6), 547-558.
- ↑ Wells, P. G., Lee, C. J., McCallum, G. P., Perstin, J., and Harper, P. A. (2010) Receptor- and reactive intermediate-mediated mechanisms of teratogenesis. Handb. Exp. Pharmacol. (196), 131-162.
- ↑ 20.0 20.1 Cripps, D. J., Peters, H. A., Gocmen, A., and Dogramici, I. (1984) Porphyria turcica due to hexachlorobenzene: a 20 to 30 year follow-up study on 204 patients. Br. J Dermatol. 111 (4), 413-422.
- ↑ Kewley, R. J., Whitelaw, M. L., and Chapman-Smith, A. (2004) The mammalian basic helix-loop-helix/PAS family of transcriptional regulators. Int. J. Biochem. Cell Biol. 36 (2), 189-204.
- ↑ 22.0 22.1 22.2 22.3 22.4 Smith, A. G., and Elder, G. H. (2010) Complex gene-chemical interactions: hepatic uroporphyria as a paradigm. Chem. Res. Toxicol. 23 (4), 712-723.
- ↑ Wainwright, J. S., Hopkins, K. M., Bums Jr., T.A., and Di Giulio, R. T. (1995) Investigation of potential biomarkers of exposure to bleached kraft mill effluent in North Carolina rivers. Durham, NC.
- ↑ 24.0 24.1 24.2 24.3 Mylchreest, E., and Charbonneau, M. (1997) Studies on the mechanism of uroporphyrinogen decarboxylase inhibition in hexachlorobenzene-induced porphyria in the female rat. Toxicol. Appl. Pharmacol. 145 (1), 23-33.
- ↑ 25.0 25.1 25.2 25.3 25.4 Davies, R., Clothier, B., Robinson, S. W., Edwards, R. E., Greaves, P., Luo, J., Gant, T. W., Chernova, T., and Smith, A. G. (2008) Essential role of the AH receptor in the dysfunction of heme metabolism induced by 2,3,7,8-tetrachlorodibenzo-p-dioxin. Chem. Res. Toxicol. 21 (2), 330-340.
- ↑ Jones, K. G., and Sweeney, G. D. (1977) Association between induction of aryl hydrocarbon hydroxylase and depression of uroporphyrinogen decarboxylase activity. Res. Commun. Chem. Pathol. Pharmacol. 17 (4), 631-637.
- ↑ Jones, K. G., and Sweeney, G. D. (1980) Dependence of the porphyrogenic effect of 2,3,7,8-tetrachlorodibenzo(p)dioxin upon inheritance of aryl hydrocarbon hydroxylase responsiveness. Toxicol. Appl. Pharmacol. 53 (1), 42-49.
- ↑ Smith, A. G., Francis, J. E., Kay, S. J., and Greig, J. B. (1981) Hepatic toxicity and uroporphyrinogen decarboxylase activity following a single dose of 2,3,7,8-tetrachlorodibenzo-p-dioxin to mice. Biochem. Pharmacol. 30 (20), 2825-2830.
- ↑ Smith, A. G., Clothier, B., Robinson, S., Scullion, M. J., Carthew, P., Edwards, R., Luo, J., Lim, C. K., and Toledano, M. (1998) Interaction between iron metabolism and 2,3,7,8-tetrachlorodibenzo-p-dioxin in mice with variants of the Ahr gene: a hepatic oxidative mechanism. Mol. Pharmacol. 53 (1), 52-61.
- ↑ Hahn, M. E., Gasiewicz, T. A., Linko, P., and Goldstein, J. A. (1988) The role of the Ah locus in hexachlorobenzene-induced porphyria. Studies in congenic C57BL/6J mice. Biochem. J. 254 (1), 245-254.
- ↑ 31.0 31.1 Lorenzen, A., Shutt, J. L., and Kennedy, S. W. (1997) Sensitivity of common tern (Sterna hirundo) embryo hepatocyte cultures to CYP1A induction and porphyrin accumulation by halogenated aromatic hydrocarbons and common tern egg extracts. Archives of Environmental Contamination and Toxicology 32 (2), 126-134.
- ↑ Greaves, P., Clothier, B., Davies, R., Higginson, F. M., Edwards, R. E., Dalton, T. P., Nebert, D. W., and Smith, A. G. (2005) Uroporphyria and hepatic carcinogenesis induced by polychlorinated biphenyls-iron interaction: absence in the Cyp1a2(-/-) knockout mouse. Biochem. Biophys. Res. Commun. 331 (1), 147-152.
- ↑ Sinclair, P. R., Gorman, N., Dalton, T., Walton, H. S., Bement, W. J., Sinclair, J. F., Smith, A. G., and Nebert, D. W. (1998) Uroporphyria produced in mice by iron and 5-aminolaevulinic acid does not occur in Cyp1a2(-/-) null mutant mice. Biochem. J. 330 ( Pt 1'), 149-153.
- ↑ 34.0 34.1 Smith, A. G., Clothier, B., Carthew, P., Childs, N. L., Sinclair, P. R., Nebert, D. W., and Dalton, T. P. (2001) Protection of the Cyp1a2(-/-) null mouse against uroporphyria and hepatic injury following exposure to 2,3,7,8-tetrachlorodibenzo-p-dioxin. Toxicol. Appl. Pharmacol. 173 (2), 89-98.
- ↑ Phillips, J. D., Kushner, J. P., Bergonia, H. A., and Franklin, M. R. (2011) Uroporphyria in the Cyp1a2-/- mouse. Blood Cells Mol. Dis. 47 (4), 249-254.
- ↑ 36.0 36.1 36.2 36.3 Gorman, N., Ross, K. L., Walton, H. S., Bement, W. J., Szakacs, J. G., Gerhard, G. S., Dalton, T. P., Nebert, D. W., Eisenstein, R. S., Sinclair, J. F., and Sinclair, P. R. (2002) Uroporphyria in mice: thresholds for hepatic CYP1A2 and iron. Hepatology 35 (4), 912-921.
- ↑ 37.0 37.1 Lorenzen, A., Kennedy, S. W., Bastien, L. J., and Hahn, M. E. (1997) Halogenated aromatic hydrocarbon-mediated porphyrin accumulation and induction of cytochrome P4501A in chicken embryo hepatocytes. Biochemical Pharmacology 53 (3), 373-384.
- ↑ Phillips, J. D., Bergonia, H. A., Reilly, C. A., Franklin, M. R., and Kushner, J. P. (2007) A porphomethene inhibitor of uroporphyrinogen decarboxylase causes porphyria cutanea tarda. Proc. Natl. Acad. Sci. U. S. A 104 (12), 5079-5084.
- ↑ Kawanishi, S., Mizutani, T., and Sano, S. (1978) Induction of porphyrin synthesis in chick embryo liver cell culture by synthetic polychlorobiphenyl isomers. Biochim. Biophys. Acta 540 (1), 83-92.
- ↑ Miranda, C. L., Henderson, M. C., Wang, J. L., Nakaue, H. S., and Buhler, D. R. (1992) Comparative effects of the polychlorinated biphenyl mixture, Aroclor 1242, on porphyrin and xenobiotic metabolism in kidney of Japanese quail and rat. Comp Biochem. Physiol C. 103 (1), 149-152.
- ↑ 41.0 41.1 Sano, S., Kawanishi, S., and Seki, Y. (1985) Toxicity of polychlorinated biphenyl with special reference to porphyrin metabolism. Environ. Health Perspect. 59, 137-143.
- ↑ Elder, G. H., and Sheppard, D. M. (1982) Immunoreactive uroporphyrinogen decarboxylase is unchanged in porphyria caused by TCDD and hexachlorobenzene. Biochem. Biophys. Res. Commun. 109 (1), 113-120.
- ↑ Elder, G. H., Urquhart, A. J., De Salamanca, R. E., Munoz, J. J., and Bonkovsky, H. L. (1985) Immunoreactive uroporphyrinogen decarboxylase in the liver in porphyria cutanea tarda. Lancet 2 (8449), 229-233.
- ↑ Kennedy, S. W. (1988) Studies on Porphyria as an Indicator of Polyhalogenated Aromatic Hydrocarbon Exposure. Carleton University
- ↑ Lundvall, O., and Enerback, L. (1969) Hepatic fluorescence in porphyria cutanea tarda studied in fine needle aspiration biopsy smears. J Clin Pathol 22 (6), 704-709.
- ↑ Frank, J., and Poblete-Gutierrez, P. (2010) Porphyria cutanea tarda--when skin meets liver. Best. Pract. Res. Clin Gastroenterol. 24(5), 735-745.
- ↑ 47.0 47.1 Lambrecht, R. W., Sinclair, P. R., Bement, W. J., Sinclair, J. F., Carpenter, H. M., Buhler, D. R., Urquhart, A. J., and Elder, G. H. (1988) Hepatic uroporphyrin accumulation and uroporphyrinogen decarboxylase activity in cultured chick-embryo hepatocytes and in Japanese quail (Coturnix coturnix japonica) and mice treated with polyhalogenated aromatic compounds. Biochem. J. 253 (1), 131-138.
- ↑ Marks, G. S., Zelt, D. T., and Cole, S. P. (1982) Alterations in the heme biosynthetic pathway as an index of exposure to toxins. Can. J. Physiol Pharmacol. 60 (7), 1017-1026.
- ↑ Sassa, S., Sugita, O., Ohnuma, N., Imajo, S., Okumura, T., Noguchi, T., and Kappas, A. (1986) Studies of the influence of chloro-substituent sites and conformational energy in polychlorinated biphenyls on uroporphyrin formation in chick-embryo liver cell cultures. Biochem. J. 235 (1), 291-296.
- ↑ Goldstein, J. A., McKinney, J. D., Lucier, G. W., Hickman, P., Bergman, H., and Moore, J. A. (1976) Toxicological assessment of hexachlorobiphenyl isomers and 2,3,7,8,-tetrachlorodibenzofuran in chicks. II. Effects on drug metabolism and porphyrin accumulation. Toxicol. Appl. Pharmacol. 36 (1), 81-92.
- ↑ McKinney, J. D., Chae, K., Gupta, B. N., Moore, J. A., and Goldstein, H. A. (1976) Toxicological assessment of hexachlorobiphenyl isomers and 2,3,7,8 tetrachlorodibenzofuran in chicks. I. Relationship of chemical parameters. Toxicol. Appl. Pharmacol. 36 (1), 65-80.
- ↑ Miranda, C. L., Henderson, M. C., Wang, J. L., Nakaue, H. S., and Buhler, D. R. (1987) Effects of polychlorinated biphenyls on porphyrin synthesis and cytochrome P-450-dependent monooxygenases in small intestine and liver of Japanese quail. J. Toxicol. Environ. Health 20 (1-2), 27-35.
- ↑ Goldstein, J. A., Linko, P., and Bergman, H. (1982). Induction of porphyria in the rat by chronic versus acute exposure to 2,3,7,8-tetrachlorodibenzo-p-dioxin. Biochem. Pharmacol. 31 (8), 1607-1613.
- ↑ 54.0 54.1 eki, Y., Kawanishi, S., and Sano, S. (1987). Mechanism of PCB-induced porphyria and yusho disease. Ann. N. Y. Acad. Sci. 514, 222-234.
- ↑ Gu, C., Goodarzi, M., Yang, X., Bian, Y., Sun, C., and Jiang, X. (2012). Predictive insight into the relationship between AhR binding property and toxicity of polybrominated diphenyl ethers by PLS-derived QSAR. Toxicol. Lett. 208 (3), 269-274.
- ↑ Hestermann, E. V., Stegeman, J. J., and Hahn, M. E. (2000). Relative contributions of affinity and intrinsic efficacy to aryl hydrocarbon receptor ligand potency. Toxicol. Appl. Pharmacol 168 (2), 160-172.
- ↑ Li, F., Li, X., Liu, X., Zhang, L., You, L., Zhao, J., and Wu, H. (2011). Docking and 3D-QSAR studies on the Ah receptor binding affinities of polychlorinated biphenyls (PCBs), dibenzo-p-dioxins (PCDDs) and dibenzofurans (PCDFs). Environ. Toxicol. Pharmacol. 32 (3), 478-485.
- ↑ Caballes F.R., Sendi, H., and Bonkovsky, H. L. (2012). Hepatitis C, porphyria cutanea tarda and liver iron: an update. Liver Int. 32 (6), 880-893.
- ↑ Bonkovsky, H. L. (1989). Mechanism of iron potentiation of hepatic uroporphyria: studies in cultured chick embryo liver cells. Hepatology 10 (3), 354-364.
- ↑ James, C. A., and Marks, G. S. (1989). Inhibition of chick embryo hepatic uroporphyrinogen decarboxylase by components of xenobiotic-treated chick embryo hepatocytes in culture. Can. J Physiol Pharmacol. 67 (3), 246-249.
- Ippen H. (1977). Treatment of porphyria cutanea tarda by phlebotomy. Semin Hema-t ol.14, 253-9
- Poulos, T. L. (2014). Heme Enzyme Structure and Function. Chemical Reviews, 114(7), 3919–3962.
- Tchernitchko et al (2012) Comprehensive cytochrome P450 CYP1A2 gene analysis in French caucasian patients with familial and sporadic porphyria cutanea tarda. Bristish Journal of Dermatology, 166(2), 425-429.
- Christiansen et al (2000) Association between CYP1A2 polymorphism and susceptibility to porphyria cutanea tarda. Human Genetics. 107(6), 612–614.
- Danton, M., and Lim, C. K. (2007). Porphomethene inhibitor of uroporphyrinogen decarboxylase: analysis by high-performance liquid chromatography/electrospray ionization tandem mass spectrometry. Biomed. Chromatogr. 21 (7), 661-663
- Sinclair, P. R., Gorman, N., Tsyrlov, I. B., Fuhr, U., Walton, H. S., and Sinclair, J. F. (1998b). Uroporphyrinogen oxidation catalyzed by human cytochromes P450. Drug Metab Dispos. 26 (10), 1019-1025.
- Smith, A. G., & Chernova, T. (2009). Disruption of heme synthesis by polyhalogenated aromatics. Advances in Molecular Toxicology, 3, 161-210.